(Gal)3 (GlcNAc)5 (Man)3 (Neu5Ac)3
KEGG glycan G05327

Properties:
- Mass: 2880.6
- Composition: (Gal)3 (GlcNAc)5 (Man)3 (Neu5Ac)3

Cross-references:
- CCSD
- GlyTouCan: G79351ZW
- JCGGDB: JCGG-STR011583
